Pathway figure: YAP/TAZ regulate prostate cancer stem cells (PCSCs)
Paper: The Hippo Pathway in Prostate Cancer. Omar Salem, et al. Cells. 2019 Apr;8(4):370. PMC6523349, Figure 5
Candidate Homo sapiens genes, from OCR of the figure and alias matching: PDE5A, LATS2, MST1, AR, LATS1, SOX2, NANOG

Caption: YAP/TAZ regulate prostate cancer stem cells (PCSCs). a. Inhibition of the stemness regulator cyclic GMP-specific phosphodiesterase type 5 (PDE5) by nitric oxide causes activation of cGMP-dependent protein G (PKG), which activates MST1/LATS1 and causes TAZ phosphorylation []. b. Stemness regulator microRNA (miR)-302–367 cluster induces LATS2 dephosphorylation which results in YAP nuclear translocation []. c. DNMT3a and EZH2 form a heterotrimeric complex with AR, which translocates to the YAP promoter inducing its silencing [].
